Type: synthetic organic, approved drug

Targets:
- enhancer of zeste 1 polycomb repressive complex 2 subunit [EZH1] (inhibitor, inhibition; pIC50 7.8; human; PMID 28741798)
- enhancer of zeste 2 polycomb repressive complex 2 subunit [EZH2] (inhibitor, inhibition; pIC50 8.3; human; PMID 28741798)

Ligand: valemetostat